Candidate Homo sapiens genes, from OCR of the figure and alias matching: MID2, CCNC, CDK8, MED13

Caption: Signal transduction pathways and the oxidative stress response. Exposure to ROS-generating compounds activates cell wall sensors (Mid2, Wsc1, Mtl1) connected to the cell wall integrity MAP kinase pathway. Activation of the MAP kinase (Slt2) and the pseudokinase (Kdx1) result in cyclin C and Ask10p phosphorylation, respectively. Phosphorylation of cyclin C initiates its relocation to the mitochondria. The role of Ask10 modification is currently unknown. Cyclin C relocalization also requires destruction of Med13, the anchor protein that tethers cyclin C to the RNA polymerase II holoenzyme. TORC signaling restricts ROS accumulation by regulating cyclin C levels through the CWI pathway and inhibiting the protein kinase A subunit Tpk3. When activated by Ras due to actin aggregation, Tpk3 causes accumulation of mitochondrial-dependent ROS that can result in more actin filament aggregation due to oxidation of conserved cysteine residues.
Paper: Programmed Cell Death Initiation and Execution in Budding Yeast. Randy Strich. Genetics. 2015 Aug;200(4):1003-1014. PMC4574248, Figure 2
Pathway figure: Signal transduction pathways and the oxidative stress response
